Data on one enzyme class from the literature (BRENDA) (part 17 of 17)
Reaction: Hydrolysis of four peptide bonds in the viral precursor polyprotein, commonly with Asp or Glu in the P6 position, Cys or Thr in P1 and Ser or Ala in P1'
Substrates and products in Hepatitis C virus genotype 4a: Ac-Asp-Glu-Asp(5-((2-aminoethyl)amino)naphthalene-1-sulfonic acid)-Glu-Glu-aminobutyryl-Psi-[COO]Ala-Ser-Lys-(4-(dimethylaminoazo)benzene-4-carboxylic acid)-NH2 + H2O -> (not stated) [El-Sayed 2018]
Inhibitors (-) in Hepatitis C virus genotype 4a: asunaprevir [Jensen 2015]; boceprevir [Jensen 2015]; deldeprevir [Jensen 2015]; faldaprevir [Jensen 2015]; grazoprevir [Jensen 2015]; susceptibility/efficiency and resistance, respectively, of virus genotypes and variants with respect to antiviral agents, EC50 values, detailed overview [Jensen 2015]; paritaprevir [Jensen 2015]; simeprevir [Jensen 2015]; telaprevir [Jensen 2015]; vaniprevir [Jensen 2015]; 2-[[(2,3-dimethylphenoxy)acetyl]amino]-5,6-dihydro-4H-cyclopenta[b]thiophene-3-carboxamide an inhibitor identified due to its activity against genotype 4d [El-Sayed 2018]; 6-(2-ethoxyphenyl)-3-(2-methylfuran-3-yl)[1,2,4]triazolo[3,4-b][1,3,4]thiadiazole an inhibitor identified due to its activity against genotype 4d [El-Sayed 2018]; N-(3-cyano-5,6,7,8-tetrahydro-4H-cyclohepta[b]thiophen-2-yl)-2-phenoxyacetamide and N-(3-cyano-5,6,7,8-tetrahydro-4H-cyclohepta[b]thiophen-2-yl)-2-(naphthalen-2-yloxy)acetamide are not inhibitory. The inhibitory efficacy of four computer-designed and chemically-synthesized small-molecule compounds is evaluated against in vitro-expressed NS3/4A protease from HCV genotype 4a, the most prevalent genotype in Egypt, using a fluorescence-based enzymatic assay, overview. Molecular modeling. No inhibition by N-(3-cyano-5,6,7,8-tetrahydro-4H-cyclohepta[b]thiophen-2-yl)-2-phenoxyacetamide (BE115) and N-(3-cyano-5,6,7,8-tetrahydro-4H-cyclohepta[b]thiophen-2-yl)-2-(naphthalen-2-yloxy)acetamide (BR116) [El-Sayed 2018]; N-(3-cyano-4,5,6,7-tetrahydrobenzo[b]thien-2-yl)-2-(naphthalen-2-yloxy)acetamide i.e. BE114 [El-Sayed 2018]; N-(3-cyano-4,5,6,7-tetrahydrobenzo[b]thien-2-yl)-2-phenoxyacetamide i.e. BE113 [El-Sayed 2018]
Function in Hepatitis C virus genotype 4a: evolution NS3/4A protease from HCV genotype 4a is the most prevalent genotype in Egypt [El-Sayed 2018]
Variants in Hepatitis C virus genotype 4a: A156G (virus mutant variant) [Jensen 2015]; A156S (virus mutant variant) [Jensen 2015]; A156T (virus mutant variant) [Jensen 2015]; A156V (virus mutant variant) [Jensen 2015]; D168A (virus mutant variant) [Jensen 2015]; D168E (virus mutant variant) [Jensen 2015]; D168G (virus mutant variant) [Jensen 2015]; D168H (virus mutant variant) [Jensen 2015]; D168N (virus mutant variant) [Jensen 2015]; D168V (virus mutant variant) [Jensen 2015]; for hepatitis C virus (HCV) genotype 1, substitutions at NS3 protease positions 155, 156, and 168 are the main determinants of PI resistance. For other genotypes, similar substitutions are selected during protease inhibitor treatment but are not characterized systematically. Most mutant variants show decreased fitness compared to that of the original viruses. Fitness characteristics of HCV genotype 1 to 6 recombinants with substitutions at NS3P positions 155, 156, or 168, overview [Jensen 2015]; R155A (virus mutant variant) [Jensen 2015]; R155E (virus mutant variant) [Jensen 2015]; R155G (virus mutant variant) [Jensen 2015]; R155H (virus mutant variant) [Jensen 2015]; R155K (virus mutant variant) [Jensen 2015]; R155Q (virus mutant variant) [Jensen 2015]; R155T (virus mutant variant) [Jensen 2015]
Cloning in Hepatitis C virus genotype 4a: genotyping, expression of wild-type and mutant variant viruses in Huh7.5 cells [Jensen 2015]; cloning from clinical isolate genotype 4a and recombinant expression of GST-tagged enzyme in Escherichia coli TOP cells [El-Sayed 2018]
Purification in Hepatitis C virus genotype 4a: recombinant GST-tagged enzyme from Escherichia coli TOP cells by glutathione affinity chromatography [El-Sayed 2018]
Application in Hepatitis C virus genotype 4a: drug development NS3/4A is a target for development of direct-acting antiviral agents (DAAs) targeting key viral enzymes essential for viral replication represents a significant milestone in the treatment of chronic HCV infection [El-Sayed 2018]
Substrates and products in Hepatitis C virus genotype 2a: NS3 acts as a serine protease and helicase [Yang 2017]
Inhibitors (-) in Hepatitis C virus genotype 2a: asunaprevir [Jensen 2015]; boceprevir [Jensen 2015]; deldeprevir [Jensen 2015]; faldaprevir [Jensen 2015]; grazoprevir [Jensen 2015]; susceptibility/efficiency and resistance, respectively, of virus genotypes and variants with respect to antiviral agents, EC50 values, detailed overview [Jensen 2015]; paritaprevir [Jensen 2015]; simeprevir [Jensen 2015]; telaprevir [Jensen 2015]; vaniprevir [Jensen 2015]; BILN-2061 (a NS3 serine protease inhibitor) [Yang 2017]
Function in Hepatitis C virus genotype 2a: malfunction (treatment of virus-infected cells with NS3 enzyme inhibitor BILN-2061 significantly increases degranulation against K-562 target cells and IFN-gamma productivity in natural killer (NK) cells of the host. The expression levels of activating NK cell receptors, such as NKp46 and NKp30, are also increased) [Yang 2017]; physiological function (hepatitis C virus impairs natural killer cell activity via viral serine protease NS3. The modulation of natural killer (NK) cell functions by HCV leads to an impaired innate immune response. In HCV-infected Huh-7.5 cells, the serine protease NS3 may play a role in the abrogation of NK cell functions in the early phase of infection through downregulation of NKp46 and NKp30 receptors on NK cells. HCV-NS replicon and HCV-NS3-transfected Huh-7.5 cells attenuate NK cell functions, overview) [Yang 2017]
Variants in Hepatitis C virus genotype 2a: A156G (virus mutant variant) [Jensen 2015]; A156S (virus mutant variant) [Jensen 2015]; A156T (virus mutant variant) [Jensen 2015]; A156V (virus mutant variant) [Jensen 2015]; D168A (virus mutant variant) [Jensen 2015]; D168E (virus mutant variant) [Jensen 2015]; D168G (virus mutant variant) [Jensen 2015]; D168H (virus mutant variant) [Jensen 2015]; D168N (virus mutant variant) [Jensen 2015]; D168V (virus mutant variant) [Jensen 2015]; for hepatitis C virus (HCV) genotype 1, substitutions at NS3 protease positions 155, 156, and 168 are the main determinants of PI resistance. For other genotypes, similar substitutions are selected during protease inhibitor treatment but are not characterized systematically. Most mutant variants show decreased fitness compared to that of the original viruses. Fitness characteristics of HCV genotype 1 to 6 recombinants with substitutions at NS3P positions 155, 156, or 168, overview [Jensen 2015]; R155A (virus mutant variant) [Jensen 2015]; R155E (virus mutant variant) [Jensen 2015]; R155G (virus mutant variant) [Jensen 2015]; R155H (virus mutant variant) [Jensen 2015]; R155K (virus mutant variant) [Jensen 2015]; R155Q (virus mutant variant) [Jensen 2015]; R155T (virus mutant variant) [Jensen 2015]
Cloning in Hepatitis C virus genotype 2a: genotyping, expression of wild-type and mutant variant viruses in Huh7.5 cells [Jensen 2015]
Application in Hepatitis C virus genotype 2a: drug development (NS3 protease represents a drug target for treatment of HCV infections) [Yang 2017]
Inhibitors (-) in Hepatitis C virus genotype 5a: asunaprevir [Jensen 2015]; boceprevir [Jensen 2015]; deldeprevir [Jensen 2015]; faldaprevir [Jensen 2015]; grazoprevir [Jensen 2015]; susceptibility/efficiency and resistance, respectively, of virus genotypes and variants with respect to antiviral agents, EC50 values, detailed overview [Jensen 2015]; paritaprevir [Jensen 2015]; simeprevir [Jensen 2015]; telaprevir [Jensen 2015]; vaniprevir [Jensen 2015]
Variants in Hepatitis C virus genotype 5a: A156G (virus mutant variant) [Jensen 2015]; A156S (virus mutant variant) [Jensen 2015]; A156T (virus mutant variant) [Jensen 2015]; A156V (virus mutant variant) [Jensen 2015]; D168A (virus mutant variant) [Jensen 2015]; D168E (virus mutant variant) [Jensen 2015]; D168G (virus mutant variant) [Jensen 2015]; D168H (virus mutant variant) [Jensen 2015]; D168N (virus mutant variant) [Jensen 2015]; D168V (virus mutant variant) [Jensen 2015]; for hepatitis C virus (HCV) genotype 1, substitutions at NS3 protease positions 155, 156, and 168 are the main determinants of PI resistance. For other genotypes, similar substitutions are selected during protease inhibitor treatment but are not characterized systematically. Most mutant variants show decreased fitness compared to that of the original viruses. Fitness characteristics of HCV genotype 1 to 6 recombinants with substitutions at NS3P positions 155, 156, or 168, overview [Jensen 2015]; R155A (virus mutant variant) [Jensen 2015]; R155E (virus mutant variant) [Jensen 2015]; R155G (virus mutant variant) [Jensen 2015]; R155H (virus mutant variant) [Jensen 2015]; R155K (virus mutant variant) [Jensen 2015]; R155Q (virus mutant variant) [Jensen 2015]; R155T (virus mutant variant) [Jensen 2015]
Cloning in Hepatitis C virus genotype 5a: genotyping, expression of wild-type and mutant variant viruses in Huh7.5 cells [Jensen 2015]
Inhibitors (-) in Hepatitis C virus subtype 3a: asunaprevir [Jensen 2015]; boceprevir [Jensen 2015]; deldeprevir [Jensen 2015]; faldaprevir [Jensen 2015]; grazoprevir [Jensen 2015]; susceptibility/efficiency and resistance, respectively, of virus genotypes and variants with respect to antiviral agents, EC50 values, detailed overview [Jensen 2015]; paritaprevir [Jensen 2015]; simeprevir [Jensen 2015]; telaprevir [Jensen 2015]; vaniprevir [Jensen 2015]
Variants in Hepatitis C virus subtype 3a: A156G (virus mutant variant) [Jensen 2015]; A156S (virus mutant variant) [Jensen 2015]; A156T (virus mutant variant) [Jensen 2015]; A156V (virus mutant variant) [Jensen 2015]; for hepatitis C virus (HCV) genotype 1, substitutions at NS3 protease positions 155, 156, and 168 are the main determinants of PI resistance. For other genotypes, similar substitutions are selected during protease inhibitor treatment but are not characterized systematically. Most mutant variants show decreased fitness compared to that of the original viruses. Fitness characteristics of HCV genotype 1 to 6 recombinants with substitutions at NS3P positions 155, 156, or 168, overview [Jensen 2015]; Q168A (virus mutant variant) [Jensen 2015]; Q168E (virus mutant variant) [Jensen 2015]; Q168G (virus mutant variant) [Jensen 2015]; Q168H (virus mutant variant) [Jensen 2015]; Q168N (virus mutant variant) [Jensen 2015]; Q168V (virus mutant variant) [Jensen 2015]; R155A (virus mutant variant) [Jensen 2015]; R155E (virus mutant variant) [Jensen 2015]; R155G (virus mutant variant) [Jensen 2015]; R155H (virus mutant variant) [Jensen 2015]; R155K (virus mutant variant) [Jensen 2015]; R155Q (virus mutant variant) [Jensen 2015]; R155T (virus mutant variant) [Jensen 2015]
Cloning in Hepatitis C virus subtype 3a: genotyping, expression of wild-type and mutant variant viruses in Huh7.5 cells [Jensen 2015]
Application in Dengue virus: domain movements between NS3 protease and NS3 helicase result in the regulation of its activities. NS3 protease increases the stability of subdomain 1 of the RNA helicase. Upon release of the carboxy-terminus from NS3 protease, the residues involved in this interaction are folded back into the last alpha helix. Slow collective motions of NS3. The two lowest-frequency normal modes are enough to describe reorientations of NS3 protease relative to NS3 helicase. Movements induce an increment in the exposure of the active site of NS3 protease that can be important during the proteolytic processing of the viral polyprotein. The third low-frequency normal mode is correlated to subdomain reorientations of NS3 helicase [Rosales-Leon 2007]
Substrates and products in canine hepacivirus: human mitochondrial antiviral signaling protein + H2O -> ? [Parera 2012]; Toll-IL-1 receptor domain-containing adaptor inducing interferon-beta + H2O -> ? [Parera 2012]
Function in canine hepacivirus: physiological function (canine hepacivirus protease can disrupt the human innate antiviral defense signaling pathway suggesting a possible evolutionary relationship between canine hepacivirus and hepatitis C virus) [Parera 2012]
Application in Kunjin virus: participation of the protease domain in promoting the NS3 helicase activity. Protease domain plays an assisting role in the RNA unwinding process [Mastrangelo 2007]
Substrates and products in Hepacivirus C H: acetyl-DED(EDANS)EEalpha-aminobutyryl-psi(COO)ASK(DABCYL)-NH2 + H2O -> ? [Zhou 2008]; EDVV-4-aminobutyryl-CSMSY + H2O -> EDVV-4-aminobutyryl-C + SMSY [Zhou 2008]
Substrates and products in Hepacivirus C J: anthranilyl-DDIVPAbu[C(O)-O]AMY(3-NO2)TW-OH + H2O -> ? [Thibeault 2009]

Enzyme: EC 3.4.21.98: hepacivirin.
Protein in Hepatitis C virus genotype 4a: O39929 (HCV, isolate ED43) [Jensen 2015, El-Sayed 2018]
Names used in Hepatitis C virus genotype 4a: NS3 protease [Jensen 2015]; NS3/4A protease [El-Sayed 2018]
Protein in Hepatitis C virus genotype 2a: Q99IB8 (HCV, isolate JFH-1) [Jensen 2015, Yang 2017]
Names used in Hepatitis C virus genotype 2a: NS3 protease [Jensen 2015]; NS3 [Yang 2017]; NS3 serine protease [Yang 2017]
Protein in Hepatitis C virus genotype 5a: O91936 (HCV, isolate SA13) [Jensen 2015]
Names used in Hepatitis C virus genotype 5a: NS3 protease [Jensen 2015]
Protein in Hepatitis C virus subtype 3a: HCV, isolates S52 and 452 [Jensen 2015]
Names used in Hepatitis C virus subtype 3a: NS3 protease [Jensen 2015]
Protein in Dengue virus: studied in [Rosales-Leon 2007]
Names used in Dengue virus: non-structural 3 protein [Rosales-Leon 2007]; NS3 [Rosales-Leon 2007]; NS3 protease [Rosales-Leon 2007]
Protein in canine hepacivirus: studied in [Parera 2012]
Protein in Kunjin virus: studied in [Mastrangelo 2007]
Names used in Kunjin virus: NS3 protease [Mastrangelo 2007]
Protein in Hepacivirus C H: studied in [Zhou 2008]
Protein in Hepacivirus C J: studied in [Thibeault 2009]
Protein in Hepacivirus C ED43: genotype 4a [Rimmert 2014]

References:
[Mastrangelo 2007] Mastrangelo, E.; Milani, M.; Bollati, M.; Selisko, B.; Peyrane, F.; Pandini, V.; Sorrentino, G.; Canard, B.; Konarev, P.V.; Svergun, D.I.; de Lamballerie, X.; Coutard, B.; Khromykh, A.A.; Bolognesi, M. Crystal structure and activity of Kunjin virus NS3 helicase; protease and helicase domain assembly in the full length NS3 protein (2007), J. Mol. Biol., 372, 444-455.
[Zhou 2008] Zhou, Y.; Bartels, D.J.; Hanzelka, B.L.; Mueh, U.; Wei, Y.; Chu, H.M.; Tigges, A.M.; Brennan, D.L.; Rao, B.G.; Swenson, L.; Kwong, A.D.; Lin, C. Phenotypic characterization of resistant Val36 variants of hepatitis C virus NS3-4A serine protease (2008), Antimicrob. Agents Chemother., 52, 110-120.
[Rosales-Leon 2007] Rosales-Leon, L.; Ortega-Lule, G.; Ruiz-Ordaz, B. Analysis of the domain interactions between the protease and helicase of NS3 in dengue and hepatitis C virus (2007), J. Mol. Graph. Model., 25, 585-594.
[Thibeault 2009] Thibeault, D.; Massariol, M.J.; Zhao, S.; Welchner, E.; Goudreau, N.; Gingras, R.; Llinas-Brunet, M.; White, P.W. Use of the fused NS4A peptide-NS3 protease domain to study the importance of the helicase domain for protease inhibitor binding to hepatitis C virus NS3-NS4A (2009), Biochemistry, 48, 744-753.
[Rimmert 2014] Rimmert, B.; Sabet, S.; Ackad, E.; Yousef, M.S. A 3D structural model and dynamics of hepatitis C virus NS3/4A protease (genotype 4a, strain ED43) suggest conformational instability of the catalytic triad: implications in catalysis and drug resistivity (2014), J. Biomol. Struct. Dyn., 32, 950-958.
[Parera 2012] Parera, M.; Martrus, G.; Franco, S.; Clotet, B.; Martinez, M.A. Canine hepacivirus NS3 serine protease can cleave the human adaptor proteins MAVS and TRIF (2012), PLoS ONE, 7, e42481.
[Jensen 2015] Jensen, S.B.; Serre, S.B.; Humes, D.G.; Ramirez, S.; Li, Y.P.; Bukh, J.; Gottwein, J.M. Substitutions at NS3 residue 155, 156, or 168 of hepatitis C virus genotypes 2 to 6 induce complex patterns of protease inhibitor resistance (2015), Antimicrob. Agents Chemother., 59, 7426-7436 .
[El-Sayed 2018] El-Sayed, S.M.; Ali, M.A.M.; El-Gendy, B.E.M.; Dandash, S.S.; Issac, Y.; Saad, R.; Azab, M.M.; Mohamed, M.R. Identification of novel small molecule inhibitors against the NS3/4A protease of hepatitis C virus genotype 4a (2018), Curr. Pharm. Des., 24, 4484-4491 .
[Yang 2017] Yang, C.M.; Yoon, J.C.; Park, J.H.; Lee, J.M. Hepatitis C virus impairs natural killer cell activity via viral serine protease NS3 (2017), PLoS ONE, 12, e0175793 .